Organism: Homo sapiens
Source: DisGeNet, disease

Members (6):
1. AOC3, C1R, C3, F2, GSN, TF

Category: Paratuberculosis